MNXR158922: Transport of Trans-Delta-2-Heptadecanoic Acid, Mitochondrial

Reaction: PMF [side 1] + trans-2-pentadecenoic acid [side 2] = PMF [side 2] + trans-2-pentadecenoic acid [side 1]
Mass and charge balanced. Transport between compartments.
Compounds:
- PMF (MNXM01; mnx:PMF), H, charge 1, SMILES [H+]
- trans-2-pentadecenoic acid (MNXM733008; chebi:78992), C15H28O2, charge 0, SMILES CCCCCCCCCCCC/C=C/C(=O)O

The same reaction in each source database:
- BiGG HPDECEtm (Transport of Trans-Delta-2-Heptadecanoic Acid, Mitochondrial): H+ [mitochondrion] + Trans-Delta-2-Heptadecanoic Acid [cytosol] = H+ [cytosol] + Trans-Delta-2-Heptadecanoic Acid [mitochondrion]
- VMH HPDECEtm: h [cytosol] + Trans-Delta-2-Heptadecanoic Acid [mitochondrion] => h [mitochondrion] + Trans-Delta-2-Heptadecanoic Acid [cytosol]
